SynGO synapse annotation of Ntng2
GO-CAM causal activity model. Organism: Mus musculus.
Rationale: LRRC4 interacts with netrin-G CAMs through its ectodomain in an isoform-specific manner. 4/3/2018 Pim - Netrin-G2; NTNG2 is localized at the presynaptic side (see ticket #2322) - LRRC4 is located at the postsynaptic side (Fig.2; see ticket #2219) - Adhesion between these proteins is tested in Fig.1C - Literal: "It is not known whether NGL and netrin-G mediate cell adhesion. L cells transiently expressing NGL-1 and NGL-2 selectively aggregated with cells expressing netrin-G1 and netrin-G2, respectively (Supplementary Fig. 3 online), suggesting that the association between NGL and netrin-G mediates cell adhesion in an isoform-specific manner.". Experimental description: Methods Immunoelectron microscopy. For quantitative electron microscopy, we used two immunoreacted sections from each of two rats labeled with secondary antibody to rabbit Fab fragments coupled to 10 nm gold particles (British BioCell). Coculture assay. Coculture assays were performed essentially as described (17,18). (ref. 17) Cell Culture. Hippocampal neuron cultures were prepared from E18 rat embryos. DNA constructs. Full-length mouse NGL-2 (DQ177325, aa 1-652; from a brain cDNA library; Clontech) and NGL-2 ΔC (1-649) were subcloned into pEGFP-N1.
Gene products: Ntng2

Annotated activities:
1. activity of Ntng2 [cell-based assay, confocal microscopy, immunodetection assay, over expression analysis: PMID 16980967]
   part of: synaptic membrane adhesion (occurs in glutamatergic synapse (part of hippocampal formation)) [PMID 16980967]